# circadian clock associated 1
KEGG ortholog K12134
Symbol: CCA1

## Pathways
- Circadian rhythm - plant (map04712)

## Functional classification
- KEGG Orthology (KO) > Brite Hierarchies > Protein families: genetic information processing > Transcription factors
- Transcription factors > Eukaryotic type > Helix-turn-helix > Tryptophan clusters Myb, Myb-factors

## Genes in model organisms
- Arabidopsis thaliana (thale cress): CCA1

## References
- Wang ZY et al. A Myb-related transcription factor is involved in the phytochrome regulation of an Arabidopsis Lhcb gene. Plant Cell 9:491-507 (1997) PMID:9144958
- Mizoguchi T et al. LHY and CCA1 are partially redundant genes required to maintain circadian rhythms in Arabidopsis. Dev Cell 2:629-41 (2002) doi:10.1016/s1534-5807(02)00170-3
- Lu SX et al. CIRCADIAN CLOCK ASSOCIATED1 and LATE ELONGATED HYPOCOTYL function synergistically in the circadian clock of Arabidopsis. Plant Physiol 150:834-43 (2009) doi:10.1104/pp.108.133272
